SynGO synapse annotation of Rps28
GO-CAM causal activity model. Organism: Mus musculus.
Rationale: 14/5/2018 Pim rule: NAS_CPLX_2 rationale: Polyribosomes are present in dendritic spines (PMID:12165474, electron microscopy). The ribosome is the central holoenzyme in the process of "translation (GO:0006412)". RS28 is a generally accepted constituent of the ribosome that together with other ribosomal subunits contributes to the intrinsic activity of the ribosomal complex.. No functions of RS28 are known independent from the ribosomal complex. Inference to term "translation (GO:0006412)" occurs_in "postsynapse (GO:0098794:)" is trivial. C_ref CC: PMID:12165474 (dendritic spine head) P_inf CC: SynGO ID #3213 P_inf CC additional: - Bayes et al.(2012), PMID:23071613, TableS1, prep:psd - Distler et al.(2014), PMID:25211037, Table S1, prep:synapse Complex membership: RS28 protein is a fixed member of the 40S ribosomal subunit complex. - Shown in crystal structure (PMID:28138070, see Fig.1, name: es28) - GO annotations to "structural constituent of ribosome (GO:0003735)" (ISO and IEA). Experimental description: "In-depth protein profiling of the postsynaptic density from mouse hippocampus using data-independent acquisition proteomics."
Gene products: Rps28

Annotated activities:
1. activity of Rps28 [author statement without traceable support: PMID 25211037]
   part of: translation at postsynapse [PMID 25211037]